tcn2 (ZFIN:ZDB-GENE-030131-4648)
Organism: Danio rerio
Type: Gene Ontology causal activity model

Annotated activities:
- tcn2 has cobalamin binding [PMID 22532867]